A KEGG ortholog group

[Functional classification]
  KEGG Orthology (KO) > Brite Hierarchies > Protein families: genetic information processing > Chromosome and associated proteins
  Chromosome and associated proteins > Eukaryotic type > Centromeric chromatin formation proteins > Kinetochore proteins > Centromere proteins

The ortholog described above: centromere protein N
KEGG ortholog K11506
Symbol: CENPN

[Genes in model organisms]
  Homo sapiens (human): CENPN
  Mus musculus (house mouse): Cenpn
  Rattus norvegicus (rat): Cenpn
  Danio rerio (zebrafish): cenpn

[References]
  Foltz DR et al. The human CENP-A centromeric nucleosome-associated complex. Nat Cell Biol 8:458-69 (2006) doi:10.1038/ncb1397
